# mitochondrial import receptor subunit TOM22
KEGG ortholog K17769
Symbol: TOM22

[Functional classification]
  KEGG Orthology (KO) > Brite Hierarchies > Protein families: genetic information processing > Mitochondrial biogenesis
  KEGG Orthology (KO) > Brite Hierarchies > Protein families: signaling and cellular processes > Transporters
  Mitochondrial biogenesis > Mitochondrial protein import machinery > Outer membrane > Transporter outer membrane (TOM) complex
  Transporters > Other transporters > Primary active transporters

[Genes in model organisms]
  Homo sapiens (human): TOMM22
  Mus musculus (house mouse): Tomm22
  Caenorhabditis elegans (nematode): tomm-22
  Saccharomyces cerevisiae (budding yeast): TOM22
  Arabidopsis thaliana (thale cress): TOM22-I, TOM22-V
  Rattus norvegicus (rat): Tomm22
  Danio rerio (zebrafish): tomm22
  Schizosaccharomyces pombe (fission yeast): tom22
  Oryza sativa japonica (Japanese rice): 107278471, 4329408

[Cross-references]
  GO: 0015266 0030943
  TC: 3.A.8.1

[References]
  Yano M et al. Identification and functional analysis of human Tom22 for protein import into mitochondria. Mol Cell Biol 20:7205-13 (2000) PMID:10982837
